EC 3.4.22.27: cathepsin S

Class: Hydrolases (EC 3.-.-.-) > Acting on peptide bonds (peptidases) (EC 3.4.-.-) > Cysteine endopeptidases (EC 3.4.22.-)
Reaction catalysed:
- Similar to cathepsin L, but with much less activity on Z-Phe-Arg-|-NHMec, and more activity on the Z-Val-Val-Arg-|-Xaa compound
Comments:
- A lysosomal cysteine endopeptidase that is unusual among such enzymes for its stability to neutral pH.
- Belongs to peptidase family C1.

Swiss-Prot proteins (6 in 6 organisms):
- Bos taurus (Bovine): CTSS (P25326)
- Canis lupus familiaris (Dog) (Canis familiaris): CTSS (Q8HY81)
- Homo sapiens (Human): CTSS (P25774)
- Mus musculus (Mouse): Ctss (O70370)
- Rattus norvegicus (Rat): Ctss (Q02765)
- Saimiri boliviensis boliviensis (Bolivian squirrel monkey): CTSS (Q8HY82)
